Caption: miRNA mediated regulation of Phosphate and Sulfate uptake, transport and assimilation in plants. (A) Phosphate (Pi) uptake is regulated by phosphate high affinity transporters. PHO1 and PHO2 are responsible for the xylem loading of Pi. PHO2 act as a negative regulator of Pi loading whereas PHO1 helps in Pi loading into xylem. Various miRNAs regulation under Pi starved and sufficient conditions are shown in orange boxes. The miR399 and isoforms act as primary regulator of Pi uptake, transport and assimilation by negatively regulating PHO2 under Pi starved conditions. Induced by phosphate starvation1 (IPS1) pairs with miR399 and causes its sequestration. (B) Sulfate uptake, transport and assimilation involves different transporters. Groups 1 and 2 sulfate transporters are involved in the sulfate uptake from soil to roots. Group 3 is associated with root to shoot transport of sulfate. The expression of various miRNAs under sulfate starved condition has been shown in orange boxes. miR395 has been reported to be sulfate-specific miRNA and acts as a primary regulator of sulfate deficient responsive pathway. Under sulfate deficient condition, miR395 positively regulates expression of a low affinity transporter AtSul2;1 to help in the sulfate uptake and transport to shoot and leaves.
Paper: Involvement of Small RNAs in Phosphorus and Sulfur Sensing, Signaling and Stress: Current Update. Smita Kumar, et al. Front Plant Sci. 2017;8:285. PMC5344913, F1
Pathway figure: miRNA mediated regulation of Phosphate and Sulfate uptake, transport and assimilation in plants
